MNXR184926: toluene 4-monooxygenase

Reaction: NADH (MNXM10) + H(+) (MNXM1) + 4-fluorophenol (MNXM37453) + O2 (MNXM735438) = 4-Fluorocatechol (MNXM4363) + NAD(+) (MNXM8) + H2O (WATER)
Mass and charge balanced.
Compounds:
- NADH (MNXM10; chebi:57945), C21H27N7O14P2, charge -2, SMILES NC(=O)C1=CN([C@@H]2O[C@H](COP(=O)([O-])OP(=O)([O-])OC[C@H]3O[C@@H](N4C=NC5=C4N=CN=C5N)[C@H](O)[C@@H]3O)[C@@H](O)[C@H]2O)C=CC1
- H(+) (MNXM1; mnx:PROTON), H, charge 1, SMILES [H+]
- 4-fluorophenol (MNXM37453; chebi:42533), C6H5FO, charge 0, SMILES OC1=CC=C(F)C=C1
- O2 (MNXM735438; chebi:15379), O2, charge 0, SMILES O=O
- 4-Fluorocatechol (MNXM4363; chebi:80515), C6H5FO2, charge 0, SMILES OC1=C(O)C=C(F)C=C1
- NAD(+) (MNXM8; chebi:57540), C21H26N7O14P2, charge -1, SMILES NC(=O)C1=CC=C[N+]([C@@H]2O[C@H](COP(=O)([O-])OP(=O)([O-])OC[C@H]3O[C@@H](N4C=NC5=C4N=CN=C5N)[C@H](O)[C@@H]3O)[C@@H](O)[C@H]2O)=C1
- H2O (WATER; mnx:WATER), H2O, charge 0, SMILES [H]O[H]
EC numbers: 1.14.13.236 (toluene 4-monooxygenase)

The same reaction in each source database:
- MetaCyc RXN-18391: 4-fluorophenol + dioxygen + NADH + H+ => 4-fluorocatechol + H2O + NAD+
- ModelSEED rxn43030: NADH + O2 + H+ + 4-Fluorophenol = H2O + NAD + 4-Fluorocatechol
